Regulon: OAF1 regulon
Species: Saccharomyces cerevisiae S288c
Database: YEASTRACT+
Systematic name: YAL051W
Product: oleate-activated transcription factor OAF1
Targets: 989 genes: 577 with DNA binding evidence, 509 with expression evidence, 97 with both
Sign: positive means that the factor raises the gene's expression

EMSA (direct evidence; Stroobants 1999, PMID 10403405). Strain S288c. Condition: in vitro. Genes bound (1):
INO1

DNA footprinting (direct evidence; Baumgartner 1999, PMID 10428786). Strain S288c. Condition: Yeast cells were grown in YP medium containing 0.3% glucose to an A 600 of 0.4, shifted to YPO  (oleate) medium, and incubated for 12 h. Cells were harvested, washed, and resuspended in YP medium. Genes bound (1):
CTA1

EMSA (direct evidence; Rottensteiner 2002, PMID 12071844). Strain BJ1991. Condition: Cells grown in YPD (0.05% glucose) medium with 0.2% oleic acid for 18 h. Genes bound (2):
POT1, ANT1

EMSA (direct evidence; Rottensteiner 2003, PMID 12709061). Strain S288c. Genes bound (1):
PEX25

ChIP (direct evidence; Karpichev 2008, PMID 18285336). Strain S288c. Condition: Exponential phase cells cultivated in YP growth medium containing 2% glycerol as carbon source. Genes bound (13):
PEX5, CTA1, IZH1, POX1, POT1, QDR1, ECI1, DUS3, PEX11, IZH4, CRC1, SER1, PIP2

ChIP (direct evidence; Karpichev 2008, PMID 18285336). Strain S288c. Genes bound (1):
IZH2

ChIP (direct evidence; Ratnakumar 2010, PMID 20139423). Strain S288c. Condition: Glucose derepression; Exponential-phase Dpip2 cells cultivated for 1 h in synthetic growth medium containing 0.1% oleate + 3% glycerol. Genes bound (5):
CTA1, POX1, POT1, FOX2, ADH2

ChIP (direct evidence; Wan 2013, PMID 23088601). Strain S288c. Condition: induction in oleate (1-6 h). Genes bound (1):
POT1

ChIP (direct evidence; Wan 2013, PMID 23088601). Strain S288c. Condition: induction in oleate (1-6 h). Genes positively regulated (1):
PIP2

EMSA (direct evidence; Luo 1996, PMID 8662598). Strain S288c. Condition: in vitro. Genes bound (1):
POX1

Chip-on-chip (direct evidence; Harbison 2004, PMID 15343339). Strain S288c. Condition: YPD medium; mid-log phase. Genes bound (60):
VMA2, TBS1, APD1, GDT1, SDS24, MAK31, SRB8, YDR048C, UME6, MSS4, CTA1, GLC3, FAA2, HAP2, YGL235W, MCM6, MRF1, CLB6, BUB1, YHL017W, SRB2, NCP1, TOM71, QDR1, POR2,
SDP1, RPS24B, VTH2, HAM1, YJR071W, SDH1, AVT3, ALT1, XDJ1, IDP2, RFX1, YLR177W, VID22, STP3, TCB3, MCM1, KRE1, VNX1, TRF5, ATG34, CUE5, KEL3, FUM1, IRC15, SWI1,
YPR148C, RBG1, FUN12, MTW1, TPD3, AVT5, GAL10, GAL1, YGR109W-B, YGR109W-A

ChIP-exo (direct evidence; Bergenholm 2018, PMID 30073202). Strain CEN.PK 113-5D. Condition: Steady state aerobic chemostat cultivation at 30 .C in glucose-limited minimal medium containing vitamins and trace metals and maintained at pH 5.0. Genes bound (238):
VID24, SND3, TBS1, APD1, YBR174C, ECM31, MIC12, SUL1, GLT1, UGA3, RRP42, MDH3, BSC1, IPT1, SNF11, SED1, GIS1, CCW22, SND1, ADR1, PRP28, PEX5, VHS1, CTA1, TLD1,
PMP3, MTH1, GIC2, NKP1, ATO3, EFT2, PDR15, PKH1, IZH1, GNP1, SMT3, SNA2, GLY1, IES6, PMP2, GTT3, MNN1, FAA2, ZRG8, EDC2, ACA1, SPO73, DOT6, BOI2, FTR1,
LSM5, YFL064C, YFL063W, MDJ1, HSP12, QCR6, HXK2, CHC1, POX1, TOS3, RRT6, TIP20, TOS8, PYC1, SDS23, OLE1, MTL1, GSC2, YGR035C, ERG25, YGR067C, ERG1, RNR4, PCT1, ADE3,
YAP1802, MPC3, LSC2, MGA1, RIM101, DUR3, ERG11, YHR033W, PUT2, POT1, BNR1, MLP2, RPL40A, RPI1, RHO3, XBP1, SGA1, RGI2, VHR1, INO1, YJL150W, TES1, ADO1, YKL225W, MNN4,
FAS1, KTI12, HAP4, CWP2, YKL063C, MSN4, MMO1, YKR040C, UTH1, SRP40, PTR2, TPO1, KNS1, SPT8, ERG3, CCW12, HOG1, SLS1, PUT1, YLR152C, IDP2, NDL1, HAP1, RPL26A, DUS3,
YLR402W, YLR462W, YML101C-A, RPM2, YML089C, UFO1, GLO1, YML003W, PLB1, ARA2, MCM1, MOT3, LAF1, RPL15B, NCW1, GID8, GAT2, RPL13B, RPS16A, NDE1, YMR209C, MGL2, COA6, FAA4, HOR7,
YMR265C, RSN1, DIA1, YRF1-6, YNL337W, TRF5, ZWF1, PDR16, PGA2, LSM7, MPF1, DCP2, MLS1, LEU4, MET4, IDP3, ACC1, TIM23, MDH2, TRM13, MDY2, ZEO1, ADH1, PHM7, IZH2,
PHO80, RSB1, YNG1, CYT1, YOR082C, LPX1, CRC1, RAS1, RGS2, RTC5, HRK1, PAC1, YOR292C, RPS10A, HSH49, YOR342C, PUT4, CIN1, GDH1, USV1, GUP2, CUP9, EEB1, RPS6A, ALD6,
SUR1, SVL3, SKS1, YPL025C, RMI1, YPR063C, ROX1, ANT1, SCD6, AQY1, ACS1, FLC2, COR1, ECM13, YBL029C-A, YBL029W, MNN2, YBR053C, HSP26, SLM4, ECM33, TEC1, PRY1, PRY3, GYP6,
MHP1, YBR221W-A, YHL015W-A, YIR018C-A, YKL096C-B, YML100W-A, COA2, YPL119C-A, SUP17, YNCO0029C, NAG1, YER145C-A, YJL077W-A

ChIP-exo (direct evidence; Bergenholm 2018, PMID 30073202). Strain CEN.PK 113-5D. Condition: Steady state aerobic chemostat cultivation at 30 .C in nitrogen-limited minimal medium containing vitamins and trace metals and maintained at pH 5.0. Genes bound (159):
CYC8, RAD16, IFA38, SLM5, PMP1, GLT1, UGA3, RRP42, MDH3, YDL071C, BSC1, SNQ2, IPT1, SNF11, SED1, CCW22, ADR1, VHS1, PMP3, SUR2, HXT3, PDR15, PKH1, IZH1, PRB1,
GLY1, IES6, PMP2, GTT3, ZRG8, EDC2, ICL1, GET2, COM2, RPS26B, FTR1, LSM5, YFL064C, YFL063W, YFL051C, QCR6, IRC7, HXK2, CHC1, POX1, EMP24, MDS3, SDS23, OLE1, YGR035C,
ERG25, ERG1, YAP1802, MPC3, MGA1, RIM101, ERG11, OYE2, POT1, BNR1, RGI2, VHR1, YJL218W, ELO1, CDC6, RPS22A, RPL39, INO1, YJL150W, MRS3, TES1, RSF2, MNN4, FAS1, NNK1,
HAP4, CWP2, ASK1, SFK1, FOX2, YKR040C, UTH1, SRP40, PTR2, TPO1, CCW12, HOG1, SLS1, PUT1, ACS2, DUS3, YLR402W, RRN11, CAT2, ARA2, MCM1, LAF1, RPL13B, RPS16A, NDE1,
SKY1, GUA1, COA6, FAA4, HOR7, SCS7, PEX6, EGT2, ZWF1, PDR16, PGA2, LSM7, MPF1, YNL143C, RHO2, IDP3, ACC1, TIM23, ARE2, PEX11, YGK3, RPL25, MDH2, TRM13, MDY2,
ZEO1, ADH1, PHM7, DDR2, IZH2, PHO80, YOR082C, LPX1, SFL1, RPS30B, SER1, STE13, RCN2, TPO4, MOD5, HSH49, TYE7, GIP3, ISU1, EEB1, SUR1, GLN1, YPR063C, ROX1, ANT1,
SCD6, YPR148C, NCE102, YPR196W, CYC3, RRN6, SCT1, SPO24, YNCO0029C

ChIP-exo (direct evidence; Bergenholm 2018, PMID 30073202). Strain CEN.PK 113-5D. Condition: Steady state aerobic chemostat cultivation at 30 .C in ethanol-limited minimal medium containing vitamins and trace metals and maintained at pH 5.0. Genes bound (280):
CYC8, RAD16, TPS1, AMN1, COS111, ADY2, PMP1, FMP45, GLT1, UGA3, RRP42, MDH3, KNH1, STP4, SIT4, ENA1, RSM10, IPT1, SNF11, SED1, CCW22, ADR1, PRP28, PEX5, VHS1,
CTA1, SUR2, ATO3, EFT2, PDR15, DYN2, RIB3, PKH1, IZH1, PSP1, GNP1, SMT3, PRB1, RPL12A, GLY1, IES6, ANP1, HYP2, PMP2, GTT3, PMI40, YND1, FAA2, ZRG8, EDC2,
ICL1, COM2, RPS26B, YER137C, FTR1, LSM5, YFL064C, YFL063W, FRS2, GAT1, MDJ1, HSP12, IGD1, FAB1, QCR6, IRC7, HXK2, SAP4, SHE10, CHC1, POX1, RAD54, SUT1, RRT6, TIP20,
SOH1, MET13, TOS8, MRH4, PYC1, SDS23, OLE1, RIM8, MSB2, MTL1, GSC2, YGR035C, YGR050C, FMP48, ERG25, YGR067C, YGR117C, RPS23A, RTS3, ERG1, RNR4, PCT1, ADE3, MGA1, RAD2,
TNA1, OCA5, WSC4, RIM101, RIM4, PRS3, ERG11, YHR033W, KSP1, SAM35, HXT5, OYE2, YHR214W, POG1, XBP1, SGA1, RGI2, VHR1, INO1, YJL150W, MRS3, RNR2, TES1, YJR096W, ADO1,
RSM7, YJR115W, MNN4, FAS1, NNK1, KTI12, HAP4, CWP2, CYT2, MDH1, YKL063C, MSN4, ASK1, SFK1, FOX2, YKR040C, UTH1, TRZ1, MTD1, SRP40, PTR2, TPO1, SPT8, ERG3, CCW12,
HOG1, SLS1, PUT1, FBP1, DUS3, YLR402W, MSC1, YML101C-A, CUE4, TSL1, TEM1, RPS1B, NTE1, SML1, RRN11, CAT2, MIN4, YAP1, PLB1, ADI1, SOK2, SPO20, PEX9, MSN2, ARA2,
MCM1, AAC1, FET3, MOT3, LAF1, RPL15B, NCW1, GID8, GAT2, RPL13B, RPS16A, NDE1, PFK2, YMR206W, COA6, FAA4, HOR7, YMR265C, RSN1, SCS7, YMR326C, PEX6, ZWF1, PDR16, YNL179C,
PGA2, LSM7, MPF1, DCP2, MLS1, LEU4, MET4, IDP3, ATO2, RCF2, PEX11, MDH2, TRM13, MDY2, ZEO1, PHM7, DDR2, RSB1, YNG1, CYT1, SKI7, BUD21, YOR082C, LPX1, CRC1,
RAS1, RGS2, ATG40, PDR5, HRK1, PAC1, TPO4, MOD5, YOR302W, FAA1, TYE7, PUT4, CIN1, PIP2, FIT2, USV1, CUP9, FRK1, GIP3, ISU1, CAR1, EEB1, SUR1, YPL025C, RMI1,
HST2, CIP1, CMR3, APL4, CSR2, GLN1, YPR063C, ROX1, TEF1, SUE1, TPO3, TDA6, CLN3, CYC3, COR1, ECM13, PRY3, UBX6, IMT2, DPI8, EMT5, YML100W-A, YOR316C-A, SPO24, YGR161W-C,
YNCL0047W, YNCG0018C, NAG1, MEO1, YJL077W-A

ChIP-exo (direct evidence; Bergenholm 2018, PMID 30073202). Strain CEN.PK 113-5D. Condition: Steady state chemostat cultivation at 30 .C in oxygen- and glucose-limited minimal medium containing vitamins and trace metals and maintained at pH 5.0. Genes bound (164):
HSL7, CKS1, TBS1, APD1, AMN1, YPC1, COS111, YCL041C, PMP1, GLT1, UGA3, RRP42, MDH3, NTH1, YRB1, SNQ2, IPT1, SNF11, CCW22, ADR1, VHS1, SUR2, PDR15, PKH1, IZH1,
GNP1, SMT3, PRB1, GLY1, IES6, ANP1, HYP2, PMP2, GTT3, FAA2, ICL1, PTP3, COM2, RPS26B, FTR1, LSM5, TOG1, PUG1, YFL064C, YFL063W, YFL051C, IRC7, HXK2, CHC1, POX1,
TOS8, SDS23, OLE1, YGR035C, YGR050C, FMP48, ERG25, ASK10, ERG1, MGA1, GUT1, ECM29, RIM101, ERG11, PUT2, POT1, BNR1, RGI2, VHR1, ELO1, INO1, YJL150W, MRS3, RSM7, YJR115W,
RSF2, MNN4, FAS1, NNK1, OAC1, CWP2, YKL063C, MSN4, FOX2, SRP40, PTR2, TPO1, SLS1, PUT1, ACS2, DUS3, YLR402W, TEM1, RPS1B, MOT3, LAF1, ILV2, RPL13B, RPS16A, NDE1,
ERG8, HOR7, YMR265C, RSN1, PEX6, ZWF1, PDR16, MPF1, YNL011C, IDP3, ARE2, PEX11, PSF3, MDH2, TRM13, YOL107W, YOL036W, IZH2, PHO80, SKI7, BUD21, YOR082C, LPX1, ECM3, CRC1,
RAS1, RGS2, RPS30B, SER1, TPO4, MOD5, YOR318C, HSH49, PUT4, CIN1, PIP2, GIP3, ISU1, EEB1, NOG1, SUR1, CMR3, YPR063C, ROX1, NOT5, ANT1, SCD6, YPR196W, ACS1, FLC2,
CYC3, ATP1, YBL029C-A, YBL029W, TIP1, RPL19A, AAC3, YBR182C-A, YGL007C-A, RUF5-2, SPO24, YNCK0019W, YNCO0029C, YNCK0016W

ChIP-exo (direct evidence; Holland 2019, PMID 30976803). Strain CEN.PK 113-5D. Condition: Cells were cultivated in chemostats in anaerobic glucose limited medium with a dilution rate of 0.1 h-1 at 30.C. Samples were collected after steady state was achieved for 48-60 h. Genes bound (190):
VID24, SND3, HSL7, CKS1, YBR137W, TBS1, APD1, IFA38, YPC1, COS111, ERV15, PMP1, RRP43, RBK1, BUD31, PRR2, GLT1, UGA3, RRP42, TMA17, MDH3, BSC1, NTH1, YRB1, IPT1,
UME6, MSS4, ADR1, PRP28, PEX5, VHS1, CTA1, SUR2, PDR15, PKH1, IZH1, SNA2, PRB1, SOM1, GLY1, HYP2, PMP2, GTT3, TIR1, FAA2, YER034W, EDC2, ICL1, COM2, FTR1,
LSM5, GAT1, MDJ1, PHO4, HXK2, SAP4, SHE10, CHC1, POX1, ARO8, SDS23, OLE1, BTN2, ERG1, YAP1802, MPC3, LSC2, RIM101, RIM4, PUT2, SKG6, PEX28, PEX18, POT1, BNR1,
VHR1, ELO1, CDC6, RPS22A, RPL39, INO1, SNA3, CTK2, TES1, SOD1, ADO1, MNN4, PXA2, FAS1, NNK1, OAC1, HAP4, CWP2, ASK1, SFK1, MMO1, FOX2, UTH1, PCK1, TPO1,
ISA1, KNS1, SPT8, ERG3, ACS2, RNH203, HAP1, ECI1, NNT1, ACO1, ILV5, FBP1, DUS3, SFP1, ECM30, DIF1, CUE4, TSL1, RPM2, TEM1, RPS1B, CAT2, GIS4, MSN2, MOT3,
PDS5, ILV2, GID8, GAT2, RPL13B, RPS16A, MGL2, SKY1, GUA1, ERG8, HOR7, RSN1, SCS7, BUL1, DIA1, PEX6, ZWF1, PDR16, SPS19, IDP3, ACC1, TIM23, ARE2, PEX11, PSF3,
MDH2, TRM13, ZEO1, PHM7, PEX15, IZH2, YNG1, CYT1, BUD21, LPX1, CRC1, RGS2, RUP1, SFL1, DCI1, RPS30B, SER1, TPO4, HSH49, PIP2, RPS12, USV1, ISU1, PEX25, EEB1,
ALD6, SUR1, ANT1, SCD6, ACS1, FLC2, YAT1, ECM13, YBL029C-A, NTH2, REG2, TIP1, PRY3, UBX6, SPO24

ChIP-exo (direct evidence; Holland 2019, PMID 30976803). Strain CEN.PK 113-5D. Condition: Cells were cultivated in chemostats in respiratory glucose limited medium with a dilution rate of 0.1 h-1 at 30.C. Samples were collected after steady state was achieved for 48-60 h. Genes bound (192):
VID24, SND3, HSL7, CKS1, TBS1, APD1, YPC1, COS111, ADY2, PMP1, PRR2, GLT1, UGA3, RRP42, TMA17, MDH3, BSC1, IPT1, ADR1, PRP28, PEX5, VHS1, CTA1, PMP3, SUR2,
GIC2, ATO3, PDR15, RIB3, PKH1, IZH1, GNP1, SNA2, PRB1, SOM1, GLY1, ANP1, HYP2, PMP2, GTT3, TIR1, FAA2, YER034W, EDC2, ICL1, DOT6, COM2, FTR1, YER152C, GAT1,
MDJ1, QCR6, HXK2, SAP4, SHE10, CHC1, POX1, TOS3, TIP20, PYC1, SDS23, GSC2, BTN2, ERG1, RNR4, YAP1802, MPC3, LSC2, RIM101, RIM4, SOD2, PUT2, POT1, BNR1, VHR1,
OPT1, PEX2, ELO1, CDC6, RPS22A, RPL39, INO1, SNA3, NCA3, RNR2, TES1, SOD1, ADO1, MNN4, FAT3, FAS1, NNK1, HAP4, CWP2, ASK1, SFK1, FOX2, UTH1, PCK1, TPO1,
KNS1, SPT8, ERG3, HAP1, YLR297W, TMA10, FBP1, DUS3, SFP1, ECM30, DIF1, CAR2, CUE4, RPM2, CAT2, ERG6, YAP1, PLB1, MSN2, NAT4, MOT3, GID8, GAT2, RPL13B, RPS16A,
MGL2, SKY1, GUA1, COA6, RSN1, BUL1, DIA1, ZWF1, PDR16, SPS19, PGA2, ALF1, DCP2, MLS1, LEU4, MET4, AQR1, IDP3, ATO2, ACC1, TIM23, RCF2, PEX11, PSF3, MDH2,
TRM13, MDY2, SHR5, ZEO1, PHM7, DDR2, IZH2, YNG1, CYT1, LPX1, CRC1, RGS2, PDR5, RPS30B, SER1, RCN2, TPO4, HSH49, PUT4, USV1, ISU1, EEB1, ALD6, SUR1, CSR2,
TEF1, ANT1, SCD6, SUE1, ACS1, FLC2, YAT1, PHO11, RPS8A, KTI11, PRX1, ECM13, YBL029C-A, TIP1, HSP26, TEC1, SPO24

ChIP-exo (direct evidence; Holland 2019, PMID 30976803). Strain CEN.PK 113-5D. Condition: Cells were cultivated in chemostats in ethanol limited medium with a dilution rate of 0.1 h-1 at 30.C. Samples were collected after steady state was achieved for 48-60 h. Genes bound (203):
HSL7, CKS1, TBS1, APD1, YPC1, COS111, ADY2, PMP1, GLT1, UGA3, RRP42, TMA17, MDH3, KNH1, SNQ2, RSM10, IPT1, ADR1, PRP28, PEX5, VHS1, CTA1, PMP3, SUR2, GIC2,
ATO3, PDR15, RIB3, PKH1, IZH1, GNP1, PRB1, SOM1, GLY1, HYP2, PMP2, GTT3, TIR1, FAA2, YER034W, EDC2, ICL1, DOT6, COM2, FTR1, LSM5, PEA2, SPI1, YER152C, AGX1,
GAT1, MDJ1, IGD1, QCR6, HXK2, SAP4, SHE10, CHC1, POX1, TIP20, SDS23, MIG1, MSB2, GSC2, ERG1, RNR4, YCH1, ADE3, YAP1802, MPC3, RIM101, RIM4, SKG6, PEX28, OYE2,
POT1, BNR1, XBP1, VHR1, ELO1, CDC6, RPS22A, RPL39, INO1, SNA3, NCA3, RNR2, TES1, SOD1, ADO1, FAT3, FAS1, NNK1, OAC1, HAP4, CWP2, SRX1, MDH1, ASK1, SFK1,
FOX2, UTH1, PCK1, TPO1, KNS1, SPT8, ERG3, HAP1, YLR297W, ATG39, MRPL15, TMA10, ILV5, FBP1, DUS3, SFP1, DIF1, CAR2, PHO84, CUE4, TSL1, RPM2, TEM1, RPS1B, SML1,
CAT2, ERG6, YAP1, GIS4, PLB1, MSN2, NAT4, MOT3, GID8, GAT2, RPL13B, RPS16A, MGL2, SKY1, GUA1, COA6, HOR7, RSN1, SCS7, BUL1, DIA1, PEX6, ZWF1, PDR16, PGA2,
ALF1, DCP2, MLS1, LEU4, MET4, IDP3, ATO2, ACC1, TIM23, RCF2, PEX11, PSF3, YGK3, RPL25, MDH2, TRM13, MDY2, SHR5, ZEO1, PHM7, DDR2, YNG1, CYT1, BUD21, LPX1,
CRC1, RGS2, RUP1, PDR5, TPO4, HSH49, YOR342C, PUT4, PIP2, FUM1, ATG41, USV1, ISU1, EEB1, ALD6, SUR1, CSR2, TKL1, TEF1, SUE1, YAT1, PRX1, ECM13, YBL029C-A, TIP1,
TEC1, UBX6, SPO24

ChIP-exo (direct evidence; Holland 2019, PMID 30976803). Strain CEN.PK 113-5D. Condition: Cells were cultivated in chemostats in nitrogen limited medium with a dilution rate of 0.1 h-1 at 30.C. Samples were collected after steady state was achieved for 48-60 h. Genes bound (146):
COS111, ADY2, PMP1, SOR2, PRR2, GLT1, UGA3, RRP42, TMA17, MDH3, BDF2, BSC1, SNQ2, RSM10, IPT1, UME6, MSS4, ADR1, PRP28, PEX5, VHS1, CTA1, PMP3, SUR2, HXT3,
PDR15, RIB3, PKH1, IZH1, SNA2, PRB1, SOM1, GLY1, ANP1, HYP2, PMP2, GTT3, TIR1, FAA2, YER034W, EDC2, ICL1, COM2, FTR1, YER152C, GAT1, MDJ1, QCR6, HXK2, CHC1,
POX1, SDS23, ERG1, YAP1802, MPC3, RIM101, RIM4, SOD2, PUT2, POT1, BNR1, VHR1, OPT1, PEX2, ELO1, CDC6, RPS22A, RPL39, SWI3, INO1, SNA3, TES1, DAL5, MNN4, FAS1,
NNK1, HAP4, CWP2, MMO1, FOX2, UTH1, TPO1, ACS2, RNH203, HAP1, DUS3, SFP1, ECM30, DIF1, RPM2, CAT2, MOT3, GID8, RPL13B, RPS16A, MGL2, SKY1, GUA1, HOR7, SCS7,
FCP1, DIA1, PEX6, ZWF1, PDR16, PGA2, ALF1, POR1, IDP3, ACC1, TIM23, ARE2, PEX11, PSF3, MDH2, TRM13, ZEO1, PHM7, IZH2, BUD21, LPX1, CRC1, RUP1, SFL1, RCN2,
TPO4, SPS4, HSH49, PUT4, PIP2, ISU1, EEB1, ALD6, SUR1, ANT1, SCD6, SUE1, SSA1, ECM13, YBL029C-A, LDB7, PDR3, PRY1, NET1, UBX6, SPO24

lacZ - wt vs TF mutant (indirect evidence; Gurvitz 1999, PMID 10589836). Strain S288c. Condition: oleic acid-containing medium. Genes positively regulated (1):
SPS19

lacZ - wt vs TF mutant (indirect evidence; Gurvitz 2000, PMID 11170837). Strain S288c. Condition: growth in YP with 0,2% oleic acid and 0.02% Tween 80. Genes positively regulated (1):
SPS19

lacZ - wt vs TF mutant (indirect evidence; Rottensteiner 2002, PMID 12071844). Strain MF24-6x. Condition: Cells grown in YPD (0.05% glucose) medium with 0.2% oleic acid for 18 h. Genes positively regulated (1):
CTA1

Western blot - wt vs TF mutant (indirect evidence; Rottensteiner 2002, PMID 12071844). Strain BJ1991. Condition: Cells grown in fatty acid medium with 0.01% oleic acid or 0.001% lauric acid for 12 h. Genes positively regulated (2):
CTA1, POT1

Western blot - wt vs TF mutant (indirect evidence; Rottensteiner 2002, PMID 12071844). Strain BJ1991. Condition: Cells grown in YPD (0.05% glucose) medium with 0.2% oleic acid. Genes positively regulated (2):
POT1, ANT1

lacZ - wt vs TF mutant (indirect evidence; Rottensteiner 2002, PMID 12071844). Strain BJ1991. Condition: Cells grown in YPD (0.05% glucose) medium with 0.2% oleic acid for 18 h. Genes positively regulated (1):
ANT1

lacZ - wt vs TF mutant (indirect evidence; Rottensteiner 2002, PMID 12071844). Strain BJ1991. Condition: Cells grown in YPD medium with 0.02% oleic acid and 2% ethanol for 12 or 26 h. Genes positively regulated (1):
ANT1

RT-PCR - wt vs TF mutant (indirect evidence; Thakur 2009, PMID 19056732). Strain S288c. Condition: oleic acid-containing medium. Genes positively regulated (2):
POT1, FOX2

lacZ - wt vs TF mutant (indirect evidence; Gurvitz 2009, PMID 19583587). Strain yAG561. Condition: Liquid oleic acid medium (YPO). Genes positively regulated (1):
SPS18

RT-PCR - wt vs TF mutant (indirect evidence; Gurvitz 2009, PMID 19583587). Strain yAG561. Condition: Liquid oleic acid medium (YPO). Genes positively regulated (3):
SPS18, SPS19, SMK1

RT-PCR - wt vs TF mutant (indirect evidence; Ratnakumar 2010, PMID 20139423). Strain S288c. Condition: Glucose derepression; Exponential-phase cells cultivated for 1 h in synthetic growth medium containing 0.1% oleate + 3% glycerol. Genes positively regulated (2):
FAA2, SPS19

RT-PCR - wt vs TF mutant (indirect evidence; Parua 2014, PMID 25355315). Strain S288c. Condition: YP medium + 0.1% OLEATE. Genes positively regulated (6):
CTA1, FAA2, POX1, POT1, FOX2, SPS19

RT-PCR - wt vs TF mutant (indirect evidence; Manzanares-Estreder 2017, PMID 28321934). Strain BY4741. Condition: YPD medium + 0.4NaCl 30min. Genes positively regulated (3):
POX1, PXA2, PXA1

Beta-gal - wt vs TF mutant (indirect evidence; PMID 40816512). Strain BY4743. Condition: YPD medium. Genes positively regulated (1):
CMK2

Beta-gal - wt vs TF mutant (indirect evidence; PMID 40816512). Strain BY4743. Condition: YPD medium + 0.2M CaCl2 (calcium stress). Genes positively regulated (1):
CMK2

lacZ - wt vs TF mutant (indirect evidence; Karpichev 1997, PMID 8972187). Strain S288c. Condition: cells grown in YP Glycerol medium. Genes negatively regulated (1):
CTA1

Northern blot - wt vs TF mutant (indirect evidence; Karpichev 1997, PMID 8972187). Strain S288c. Condition: cells grown in YP Glycerol medium with oleic acid (induction conditions). Genes positively regulated (2):
POX1, POT1

Northern blot - wt vs TF mutant (indirect evidence; Karpichev 1998, PMID 9774671). Strain W3031A. Condition: YP-Glycerol-Oleate. Genes positively regulated (15):
IFA38, CTA1, POX1, POT1, QDR1, YJL218W, TES1, FOX2, ECI1, SPS19, PEX11, CRC1, DCI1, PIP2, EEB1

Northern blot - wt vs TF mutant (indirect evidence; Karpichev 1998, PMID 9774671). Strain W3031A. Condition: YP-Raffinose-Oleate. Genes positively regulated (1):
CIT1

Northern blot - wt vs TF mutant (indirect evidence; Karpichev 1998, PMID 9774671). Strain W3031A. Condition: YP-Glucose. Genes positively regulated (1):
IZH2

Microarray analysis - wt vs TF mutant (indirect evidence; Smith 2007, PMID 17551510). Strain BY4742 or BY4739. Condition: 5-h induction in oleate. Genes negatively regulated (122):
SEO1, YBR116C, TKL2, BEM1, PCS60, PCA1, SPS22, YCL042W, CIT2, ADY2, YCR013C, HBT1, PCL9, DLD2, COP1, RDI1, CDC53, DIA3, CPP3, ALT2, RMD5, ATO3, HLR1, HSP31, STL1,
PRB1, GLC3, YAT2, ICL1, SSA4, PUS2, RIM8, FMP48, VHT1, CTT1, TPO2, YGR201C, GND2, MAL11, CUP1-1, CUP1-2, RTC3, HXT5, APE4, SPS100, YIR044C, YAK1, FRE2, PIR3, MBR1,
PCK1, AQY2, MMM1, OSW2, GID11, YLR162W, SHH4, TFS1, YML131W, MSC1, GLO1, SPG4, FOL3, SHH3, ALD3, PAI3, SIP18, MRE11, TAF7, GAD1, SCS7, ADH2, TGL3, SNO4, ERR3,
ALP1, YNL195C, YNL194C, YGP1, TEP1, MLS1, YNL109W, MDH2, MCH4, PHM7, PLB3, YOR015W, CRS5, RAT1, YOR050C, RPT5, SPP2, PDR5, GAC1, YOR186W, WTM1, YPK9, MUM3, YOR302W, FAA1,
VMA4, PUT4, HSP33, HSP32, SAM3, DIP5, GRE1, SSU1, LEE1, ARL3, PMA2, CIT3, YAT1, SSA3, MOH1, UGA2, YBR053C, YRO2, HSP26, PFF1, SDH9, FDH2

Microarray analysis - wt vs TF mutant (indirect evidence; Smith 2007, PMID 17551510). Strain BY4742 or BY4739. Condition: 5-h induction in oleate. Genes positively regulated (70):
RPB5, TMA17, PRM7, YDL038C, BSC1, PAA1, RRP8, PEX5, CTA1, PHM6, UTR2, FAA2, POX1, YGR035C, YGR079W, SLX9, YGR272C, FSH1, SSF1, YHR140W, PEX18, PHO12, POT1, ACO2, ELO1,
PFD1, INO1, TES1, MNN4, PXA2, FOX2, DRS1, NOC3, RLP24, NOP56, ECI1, NNT1, FPR4, UTP14, PEX9, MGL2, YNL205C, SPS19, IPI3, AAH1, IDP3, RLP7, LYS9, HXT11, NOP12,
PET127, LPX1, RAS1, YOR105W, DCI1, SPR1, NPT1, WTM2, YOR268C, TPO4, SFG1, PIP2, PXA1, PEX25, EEB1, OAF1, MAK16, PHO11, MRX3, HIR1

Microarray analysis - WT vs TF Deletion (indirect evidence; Reimand 2010, PMID 20385592). Strain BY4741; S288C; R1158. Condition: Standard YPD conditions Dataset ewxtracted from The Longhorn Array Database (LAD). Transcription factor gene deletion. Genes negatively regulated (34):
PHO5, AGP1, YDL242W, PHM6, YDR344C, PCM1, MEI4, VTC1, YGR022C, YGR151C, YGR164W, YGR290W, PHO12, CBF1, DAN1, MMP1, FRE8, TAF8, ZDS2, YAP1, SPO20, MSS1, ARG80, AQR1, IZH4,
ATG34, TOA1, DIP5, ISM1, MCM4, IRC16, AIM2, PHO11, NET1

Microarray analysis - WT vs TF Deletion (indirect evidence; Reimand 2010, PMID 20385592). Strain BY4741; S288C; R1158. Condition: Standard YPD conditions Dataset ewxtracted from The Longhorn Array Database (LAD). Transcription factor gene deletion. Genes positively regulated (289):
TPS1, OPY1, CKS1, TYR1, LDH1, GPX2, YPT10, TSC10, APM3, GRX1, RRP7, RVS161, CDC13, TRM8, PPH22, YFH1, GET3, BDF2, ARP2, YDL012C, GCV1, ARO3, PAA1, IPT1, SED1,
SLU7, BMH2, KIN1, SSY1, HMO1, RAV2, UME6, YDR209C, UPC2, HTB1, HTA1, RNH202, MRPL35, FCF1, PRB1, VMA8, RAD23, SMB1, UBC6, YFR006W, MIC19, ERJ5, EMC4, CUP2, ARO2,
TAF6, MLC1, TOS8, PNC1, MCY1, VMA7, THG1, TIM21, RRP46, CLB1, YGR117C, PHB1, PRE9, LSB1, YGR137W, RTS3, MRPS35, CLC1, TIM13, SKI6, YGR219W, MRPL9, PUP2, HUA1, CAB4,
CWC22, GOS1, RIM101, AIM17, YLF2, ARD1, INM1, CUP1-1, CUP1-2, PAN5, PTC7, CDC12, YCK1, CRP1, RPN10, SET5, REV7, AYR1, RHO3, SEC28, ARC15, AGE2, GVP36, DOT5, ELO1,
ATP12, ERG20, LSM1, MLO127, YJR071W, RSM7, MGM101, BAT2, YRA2, ADD66, MTR2, YKL169C, MCR1, DBR1, MRP8, MRPL31, CMC1, CWP2, YJU3, CYT2, MDH1, YNK1, YET1, YKL053W, ASK1,
ATP7, CAP1, NAP1, OAF3, MTD1, PTR2, YLL037W, HIF1, RTT109, SED5, MLO50, MEF1, SIC1, ICT1, YLR101C, SRN2, TOS4, NCW2, NMT1, YLR225C, LIP2, YPT6, YLR269C, NNT1, SEC72,
YLR294C, NIT3, BER1, LSM3, MRPL4, ERO1, TUB3, GTR1, YML119W, CTK3, GIM5, RPS1B, AIM34, ADI1, YMR027W, CCS1, ARG7, ABF2, YMR099C, LAF1, HFD1, DPI35, GID8, TIF34, EAR1,
FPY1, CTL1, ADD37, VTI1, CLN1, ROT1, ORA1, RNA1, SCS7, TDA1, YMR294W-A, GSR1, SCW10, PRE5, DIA1, YMR321C, ATP11, RFA2, ZIM17, TOS6, RFC3, PCL1, MRPL10, YNL266W, PDR17,
MRPL17, RHO5, CUZ1, MIC27, OCA1, RAS2, RPS7B, MKS1, HHT2, HHF2, RPC34, VPS27, RCF2, BUD17, ZNG1, ARC35, RSM19, TRM112, DCP1, CDC33, MDY2, TPT1, ATG19, PRE6, OPI10,
CMK2, RPB11, IZH2, BUB3, WHI2, RSB1, TMC1, LPL1, CDC21, SLP1, HIS3, NPT1, RCN2, ISU2, WTM2, ESA1, TRE2, RPN8, TPO4, HEM4, FAA1, YOR342C, MSC6, SNX3, PRE10,
SCP1, SAM4, CBP3, YPL182C, CUP9, SVS1, TGS1, PRM4, TAF14, MRP51, RGL1, TIM50, DIG1, YFS1, PHO85, SWI1, MRPS16, AEP3, LSP1, TIP41, MED1, TMH18, MRPL51, GCV3, ADE1,
KIN3, UIP3, MAP2, SHP1, SEC17, HTA2, RCR1, HHF1, HHT1, ETR1, PDX3, MRX18, RFC5, GYP6
